MNXR187451: reaction in the MetaNetX namespace

Reaction: diphosphate (MNXM11) + AMP (MNXM728294) + Acyl-[acyl-carrier protein] (MNXM729096) = ATP (MNXM3) + Fatty-Acids (MNXM728578) + ACP (MNXM740696)
Not balanced or not checked.
Compounds:
- diphosphate (MNXM11; chebi:33019), HO7P2, charge -3, SMILES [H]OP(=O)([O-])OP(=O)([O-])[O-]
- AMP (MNXM728294; chebi:456215), C10H12N5O7P, charge -2, SMILES NC1=NC=NC2=C1N=CN2[C@@H]1O[C@H](COP(=O)([O-])[O-])[C@@H](O)[C@H]1O
- Acyl-[acyl-carrier protein] (MNXM729096; seedM:cpd11628)
- ATP (MNXM3; chebi:30616), C10H12N5O13P3, charge -4, SMILES NC1=NC=NC2=C1N=CN2[C@@H]1O[C@H](COP(=O)([O-])OP(=O)([O-])OP(=O)([O-])[O-])[C@@H](O)[C@H]1O
- Fatty-Acids (MNXM728578; seedM:cpd27058), CHO2*, charge 0, SMILES [*]C(=O)O[H]
- ACP (MNXM740696; seedM:cpd11493)

The same reaction in each source database:
- ModelSEED rxn47455: ATP + ACP + Fatty-Acids = PPi + AMP + Acyl-[acyl-carrier protein]
